dapagliflozin (part 2 of 2)
Rattus norvegicus, Comparative Toxicogenomics Database, MeSH C529054

- dapagliflozin inhibits the reaction [Trinitrobenzenesulfonic Acid results in increased expression of SQSTM1 protein] (PMID 33412153)
- [Atorvastatin co-treated with dapagliflozin] inhibits the reaction [[Fructose co-treated with Dietary Fats] results in increased expression of SREBF1 protein] (PMID 32259528)
- dapagliflozin inhibits the reaction [[Fructose co-treated with Dietary Fats] results in increased expression of SREBF1 protein] (PMID 32259528)
- dapagliflozin inhibits the reaction [Arsenic Trioxide results in increased phosphorylation of STAT3 protein] (PMID 38070468)
- dapagliflozin inhibits the reaction [Colistin results in decreased expression of STAT3 protein] (PMID 33882723)
- dapagliflozin inhibits the reaction [Doxorubicin results in decreased expression of STAT3 protein] (PMID 35438302)
- taxifolin promotes the reaction [dapagliflozin inhibits the reaction [Colistin results in decreased expression of STAT3 protein]] (PMID 33882723)
- dapagliflozin inhibits the reaction [Colistin results in increased expression of TGFB1 protein] (PMID 33882723)
- dapagliflozin inhibits the reaction [[Streptozocin co-treated with Fructose] results in increased expression of and results in increased secretion of TGFB1 protein] (PMID 30551545)
- dapagliflozin inhibits the reaction [Streptozocin results in increased expression of TGFB1 protein] (PMID 37352119)
- dapagliflozin promotes the reaction [Metformin inhibits the reaction [[Streptozocin co-treated with Fructose] results in increased expression of and results in increased secretion of TGFB1 protein]] (PMID 30551545)
- taxifolin promotes the reaction [dapagliflozin inhibits the reaction [Colistin results in increased expression of TGFB1 protein]] (PMID 33882723)
- dapagliflozin inhibits the reaction [Colistin results in increased expression of TLR4 protein] (PMID 33882723)
- taxifolin promotes the reaction [dapagliflozin inhibits the reaction [Colistin results in increased expression of TLR4 protein]] (PMID 33882723)
- [dapagliflozin co-treated with Atorvastatin] inhibits the reaction [[Dietary Fats co-treated with Fructose] results in increased expression of TNF protein] (PMID 34939712)
- dapagliflozin inhibits the reaction [Arsenic Trioxide results in increased expression of TNF protein] (PMID 38070468)
- dapagliflozin inhibits the reaction [Colistin results in increased expression of TNF protein] (PMID 33882723)
- dapagliflozin inhibits the reaction [[Dietary Fats co-treated with Fructose] results in increased expression of TNF protein] (PMID 34939712)
- dapagliflozin inhibits the reaction [[Dietary Fats co-treated with Streptozocin] results in increased expression of TNF protein] (PMID 34391751)
- dapagliflozin inhibits the reaction [Doxorubicin results in increased expression of TNF protein] (PMID 38997059)
- dapagliflozin inhibits the reaction [[Streptozocin co-treated with Fructose] results in increased expression of and results in increased secretion of TNF protein] (PMID 30551545)
- dapagliflozin inhibits the reaction [Trinitrobenzenesulfonic Acid results in increased expression of TNF protein] (PMID 33412153)
- dapagliflozin promotes the reaction [Metformin inhibits the reaction [[Streptozocin co-treated with Fructose] results in increased expression of and results in increased secretion of TNF protein]] (PMID 30551545)
- taxifolin promotes the reaction [dapagliflozin inhibits the reaction [Colistin results in increased expression of TNF protein]] (PMID 33882723)
- dapagliflozin inhibits the reaction [Arsenic Trioxide results in increased expression of TP53 protein] (PMID 38070468)
- dapagliflozin inhibits the reaction [[Dietary Fats co-treated with Streptozocin] results in increased expression of TP53 protein] (PMID 34391751)
- [dapagliflozin co-treated with Atorvastatin] inhibits the reaction [[Dietary Fats co-treated with Fructose] results in increased expression of VIM protein] (PMID 34939712)
- dapagliflozin inhibits the reaction [[Streptozocin co-treated with Fructose] results in increased expression of VNN1 mRNA] (PMID 30551545)
- [dapagliflozin co-treated with Atorvastatin] inhibits the reaction [[Dietary Fats co-treated with Fructose] results in decreased expression of WT1 protein] (PMID 34939712)

Effects on cell and tissue processes:
- dapagliflozin affects the reaction [Streptozocin results in increased apoptotic chromosome condensation], in Kidney Tubules (PMID 37352119)
- dapagliflozin inhibits the reaction [IL1B protein results in increased apoptotic process], in Chondrocytes, Cells, Cultured (PMID 37741535)
- [SRT1460 co-treated with dapagliflozin] inhibits the reaction [IL1B protein results in increased apoptotic process], in Chondrocytes, Cells, Cultured (PMID 37741535)
- SRT1460 promotes the reaction [dapagliflozin inhibits the reaction [IL1B protein results in increased apoptotic process]], in Chondrocytes, Cells, Cultured (PMID 37741535)
- [Thapsigargin co-treated with dapagliflozin] inhibits the reaction [IL1B protein results in increased apoptotic process], in Chondrocytes, Cells, Cultured (PMID 37741535)
- Thapsigargin inhibits the reaction [dapagliflozin inhibits the reaction [IL1B protein results in increased apoptotic process]], in Chondrocytes, Cells, Cultured (PMID 37741535)
- dapagliflozin inhibits the reaction [IL1B protein results in decreased cellular metabolic process], in Chondrocytes, Cells, Cultured (PMID 37741535)
- dapagliflozin inhibits the reaction [Dietary Fats results in increased cholesterol biosynthetic process], in Plasma (PMID 28807765)
- [Vildagliptin co-treated with dapagliflozin] inhibits the reaction [Dietary Fats results in increased cholesterol biosynthetic process], in Plasma (PMID 28807765)
- [dapagliflozin co-treated with Atorvastatin] inhibits the reaction [[[Dietary Fats co-treated with Fructose] affects cholesterol metabolic process] which results in increased abundance of Cholesterol], in Plasma (PMID 34939712)
- [dapagliflozin co-treated with Atorvastatin] inhibits the reaction [[[Fructose co-treated with Dietary Fats] affects cholesterol metabolic process] which results in increased abundance of Cholesterol], in Plasma (PMID 32259528)
- [dapagliflozin co-treated with Atorvastatin] inhibits the reaction [[[Fructose co-treated with Dietary Fats] affects cholesterol metabolic process] which results in increased abundance of Cholesterol], in Liver (PMID 32259528)
- dapagliflozin inhibits the reaction [[[Dietary Fats co-treated with Fructose] affects cholesterol metabolic process] which results in increased abundance of Cholesterol], in Plasma (PMID 34939712)
- dapagliflozin inhibits the reaction [[[Fructose co-treated with Dietary Fats] affects cholesterol metabolic process] which results in increased abundance of Cholesterol], in Plasma (PMID 32259528)
- Atorvastatin promotes the reaction [dapagliflozin inhibits the reaction [[Dietary Fats co-treated with Fructose] results in increased collagen fibril organization]], in Kidney (PMID 34939712)
- dapagliflozin affects the reaction [Streptozocin results in increased collagen fibril organization], in Kidney (PMID 37352119)
- [dapagliflozin co-treated with Atorvastatin] inhibits the reaction [[Fructose co-treated with Dietary Fats] results in increased collagen fibril organization], in Kidney (PMID 32259528)
- dapagliflozin inhibits the reaction [[Dietary Fats co-treated with Fructose] results in increased collagen fibril organization], in Kidney (PMID 34939712)
- dapagliflozin inhibits the reaction [[Dietary Fats co-treated with Streptozocin] results in increased collagen fibril organization], in Myocytes, Cardiac (PMID 34391751)
- dapagliflozin inhibits the reaction [[Fructose co-treated with Dietary Fats] results in increased collagen fibril organization], in Kidney (PMID 32259528)
- [Atorvastatin co-treated with dapagliflozin] inhibits the reaction [[[Fructose co-treated with Dietary Fats] affects creatinine metabolic process] which results in increased abundance of Creatinine], in Serum (PMID 32259528)
- [dapagliflozin co-treated with Atorvastatin] inhibits the reaction [[[Dietary Fats co-treated with Fructose] affects creatinine metabolic process] which results in increased abundance of Creatinine], in Serum (PMID 34939712)
- dapagliflozin inhibits the reaction [[Colistin affects creatinine metabolic process] which results in increased abundance of Creatinine], in Serum (PMID 33882723)
- dapagliflozin inhibits the reaction [[[Dietary Fats co-treated with Fructose] affects creatinine metabolic process] which results in increased abundance of Creatinine], in Serum (PMID 34939712)
- dapagliflozin inhibits the reaction [[[Dietary Fats co-treated with Streptozocin] affects creatinine metabolic process] which results in increased abundance of Creatinine], in Serum (PMID 34391751)
- dapagliflozin inhibits the reaction [[[Fructose co-treated with Dietary Fats] affects creatinine metabolic process] which results in increased abundance of Creatinine], in Serum (PMID 32259528)
- dapagliflozin inhibits the reaction [[Streptozocin affects creatinine metabolic process] which results in increased abundance of Creatinine], in Serum (PMID 37352119)
- dapagliflozin inhibits the reaction [[Streptozocin co-treated with Fructose] results in decreased creatinine metabolic process], in Blood (PMID 30551545)
- dapagliflozin inhibits the reaction [[[Streptozocin co-treated with Fructose] results in decreased creatinine metabolic process] which results in increased abundance of Creatinine], in Blood (PMID 30551545)
- [taxifolin co-treated with dapagliflozin] inhibits the reaction [[Colistin affects creatinine metabolic process] which results in increased abundance of Creatinine], in Serum (PMID 33882723)
- dapagliflozin inhibits the reaction [[Arsenic Trioxide results in increased detection of oxidative stress] which results in decreased abundance of Glutathione], in Liver (PMID 38070468)
- dapagliflozin inhibits the reaction [[Arsenic Trioxide results in increased detection of oxidative stress] which results in decreased activity of HMOX1 protein], in Liver (PMID 38070468)
- dapagliflozin inhibits the reaction [[Arsenic Trioxide results in increased detection of oxidative stress] which results in decreased glutathione peroxidase activity], in Liver (PMID 38070468)
- dapagliflozin inhibits the reaction [[Arsenic Trioxide results in increased detection of oxidative stress] which results in decreased superoxide dismutase activity], in Liver (PMID 38070468)
- dapagliflozin inhibits the reaction [[Arsenic Trioxide results in increased detection of oxidative stress] which results in increased abundance of Malondialdehyde], in Liver (PMID 38070468)
- dapagliflozin inhibits the reaction [[Arsenic Trioxide results in increased detection of oxidative stress] which results in increased abundance of Nitrites], in Liver (PMID 38070468)
- dapagliflozin inhibits the reaction [[Arsenic Trioxide results in increased detection of oxidative stress] which results in increased activity of MPO protein], in Liver (PMID 38070468)
- dapagliflozin inhibits the reaction [[Arsenic Trioxide results in increased detection of oxidative stress] which results in increased activity of NOX1 protein], in Liver (PMID 38070468)
- dapagliflozin inhibits the reaction [[[Arsenic Trioxide results in increased detection of oxidative stress] which results in increased NAD(P)H oxidase H2O2-forming activity] which results in increased activity of NOX1 protein], in Liver (PMID 38070468)
- dapagliflozin inhibits the reaction [[Doxorubicin results in increased detection of oxidative stress] which results in decreased abundance of Glutathione], in Heart (PMID 38997059)
- dapagliflozin inhibits the reaction [[Doxorubicin results in increased detection of oxidative stress] which results in increased abundance of Malondialdehyde], in Heart (PMID 38997059)
- dapagliflozin inhibits the reaction [[Doxorubicin results in increased detection of oxidative stress] which results in increased abundance of Nitrites], in Heart (PMID 38997059)
- dapagliflozin inhibits the reaction [Colistin results in increased D-glutamyltransferase activity], in Urine (PMID 33882723)
- [taxifolin co-treated with dapagliflozin] inhibits the reaction [Colistin results in increased D-glutamyltransferase activity], in Urine (PMID 33882723)
- dapagliflozin inhibits the reaction [IL1B protein results in increased endoplasmic reticulum disassembly], in Chondrocytes, Cells, Cultured, Endoplasmic Reticulum (PMID 37741535)
- SRT1460 promotes the reaction [dapagliflozin inhibits the reaction [IL1B protein results in increased endoplasmic reticulum disassembly]], in Chondrocytes, Cells, Cultured, Endoplasmic Reticulum (PMID 37741535)
- Thapsigargin inhibits the reaction [dapagliflozin inhibits the reaction [IL1B protein results in increased endoplasmic reticulum disassembly]], in Chondrocytes, Cells, Cultured, Endoplasmic Reticulum (PMID 37741535)
- dapagliflozin inhibits the reaction [[Streptozocin co-treated with Fructose] results in decreased glucose homeostasis], in Blood (PMID 30551545)
- dapagliflozin inhibits the reaction [[[Streptozocin co-treated with Fructose] results in decreased glucose homeostasis] which results in increased abundance of Blood Glucose], in Blood (PMID 30551545)
- dapagliflozin promotes the reaction [Metformin inhibits the reaction [[Streptozocin co-treated with Fructose] results in decreased glucose homeostasis]], in Blood (PMID 30551545)
- dapagliflozin promotes the reaction [Metformin inhibits the reaction [[[Streptozocin co-treated with Fructose] results in decreased glucose homeostasis] which results in increased abundance of Blood Glucose]], in Blood (PMID 30551545)
- dapagliflozin inhibits the reaction [[[Dietary Fats co-treated with Streptozocin] affects glucose metabolic process] which results in increased abundance of Glucose], in Blood (PMID 34391751)
- dapagliflozin inhibits the reaction [[Streptozocin co-treated with Fructose] results in increased glutathione metabolic process], in Kidney (PMID 30551545)
- dapagliflozin inhibits the reaction [[[Streptozocin co-treated with Fructose] results in increased glutathione metabolic process] which results in decreased abundance of Glutathione], in Kidney (PMID 30551545)
- dapagliflozin inhibits the reaction [[Trinitrobenzenesulfonic Acid affects glutathione metabolic process] which results in decreased abundance of Glutathione], in Colon (PMID 33412153)
- dapagliflozin inhibits the reaction [Arsenic Trioxide results in decreased glutathione peroxidase activity], in Liver (PMID 38070468)
- dapagliflozin inhibits the reaction [Trinitrobenzenesulfonic Acid results in decreased glutathione peroxidase activity], in Colon (PMID 33412153)
- dapagliflozin inhibits the reaction [Trinitrobenzenesulfonic Acid results in increased inflammatory response], in Colon (PMID 33412153)
- dapagliflozin inhibits the reaction [Colistin results in increased leukocyte migration involved in inflammatory response], in Kidney (PMID 33882723)
- dapagliflozin inhibits the reaction [[Dietary Fats co-treated with Streptozocin] results in increased leukocyte migration involved in inflammatory response], in Heart (PMID 34391751)
- taxifolin promotes the reaction [dapagliflozin inhibits the reaction [Colistin results in increased leukocyte migration involved in inflammatory response]], in Kidney (PMID 33882723)
- [Atorvastatin co-treated with dapagliflozin] inhibits the reaction [[[Fructose co-treated with Dietary Fats] affects lipid catabolic process] which results in increased abundance of 4-hydroxy-2-nonenal], in Kidney (PMID 32259528)
- [Atorvastatin co-treated with dapagliflozin] inhibits the reaction [[[Fructose co-treated with Dietary Fats] affects lipid catabolic process] which results in increased abundance of Malondialdehyde], in Kidney (PMID 32259528)
- dapagliflozin inhibits the reaction [Dietary Fats results in increased lipid catabolic process], in Serum (PMID 28807765)
- dapagliflozin inhibits the reaction [Dietary Fats results in increased lipid catabolic process], in Brain (PMID 28807765)
- dapagliflozin inhibits the reaction [[[Fructose co-treated with Dietary Fats] affects lipid catabolic process] which results in increased abundance of 4-hydroxy-2-nonenal], in Kidney (PMID 32259528)
- dapagliflozin inhibits the reaction [[[Fructose co-treated with Dietary Fats] affects lipid catabolic process] which results in increased abundance of Malondialdehyde], in Kidney (PMID 32259528)
- dapagliflozin inhibits the reaction [[Trinitrobenzenesulfonic Acid affects lipid catabolic process] which results in increased abundance of Malondialdehyde], in Colon (PMID 33412153)
- dapagliflozin promotes the reaction [Vildagliptin inhibits the reaction [Dietary Fats results in increased lipid catabolic process]], in Brain (PMID 28807765)
- Vildagliptin promotes the reaction [dapagliflozin inhibits the reaction [Dietary Fats results in increased lipid catabolic process]], in Brain (PMID 28807765)
- dapagliflozin inhibits the reaction [[Arsenic Trioxide results in increased lipid oxidation] which results in increased abundance of Malondialdehyde], in Liver (PMID 38070468)
- dapagliflozin inhibits the reaction [[Colistin results in increased lipid oxidation] which results in increased abundance of Malondialdehyde], in Kidney (PMID 33882723)
- dapagliflozin inhibits the reaction [[Streptozocin co-treated with Fructose] results in increased lipid oxidation], in Kidney (PMID 30551545)
- dapagliflozin inhibits the reaction [[[Streptozocin co-treated with Fructose] results in increased lipid oxidation] which results in increased abundance of Malondialdehyde], in Kidney (PMID 30551545)
- dapagliflozin inhibits the reaction [[Streptozocin results in increased lipid oxidation] which results in increased abundance of Malondialdehyde], in Serum (PMID 37352119)
- taxifolin promotes the reaction [dapagliflozin inhibits the reaction [[Colistin results in increased lipid oxidation] which results in increased abundance of Malondialdehyde]], in Kidney (PMID 33882723)
- [dapagliflozin co-treated with Vildagliptin] inhibits the reaction [Dietary Fats results in decreased mitochondrion organization], in Brain, Mitochondria (PMID 28807765)
- dapagliflozin inhibits the reaction [Dietary Fats results in decreased mitochondrion organization], in Brain, Mitochondria (PMID 28807765)
- dapagliflozin affects the reaction [Streptozocin results in increased necrotic cell death], in Kidney Tubules (PMID 37352119)
- dapagliflozin inhibits the reaction [Colistin results in increased necrotic cell death], in Kidney Tubules (PMID 33882723)
- [taxifolin co-treated with dapagliflozin] inhibits the reaction [Colistin results in increased necrotic cell death], in Kidney Tubules (PMID 33882723)
- dapagliflozin inhibits the reaction [Doxorubicin results in increased negative regulation of cell population proliferation], in Myocytes, Cardiac, Cell Line (PMID 35438302)
- dapagliflozin inhibits the reaction [[Streptozocin co-treated with Fructose] results in increased negative regulation of superoxide dismutase activity], in Kidney (PMID 30551545)
- dapagliflozin inhibits the reaction [Doxorubicin results in increased positive regulation of apoptotic process], in Myocytes, Cardiac, Cell Line (PMID 35438302)
- dapagliflozin inhibits the reaction [Doxorubicin results in increased positive regulation of apoptotic process], in Heart Ventricles (PMID 35438302)
- STAT3 protein promotes the reaction [dapagliflozin inhibits the reaction [Doxorubicin results in increased positive regulation of apoptotic process]], in Myocytes, Cardiac, Cell Line (PMID 35438302)
- dapagliflozin inhibits the reaction [[Streptozocin co-treated with Fructose] results in increased positive regulation of collagen biosynthetic process], in Kidney (PMID 30551545)
- dapagliflozin promotes the reaction [Metformin inhibits the reaction [[Streptozocin co-treated with Fructose] results in increased positive regulation of collagen biosynthetic process]], in Kidney (PMID 30551545)
- dapagliflozin inhibits the reaction [Doxorubicin results in increased positive regulation of reactive oxygen species biosynthetic process], in Myocytes, Cardiac, Cell Line (PMID 35438302)
- STAT3 protein promotes the reaction [dapagliflozin inhibits the reaction [Doxorubicin results in increased positive regulation of reactive oxygen species biosynthetic process]], in Myocytes, Cardiac, Cell Line (PMID 35438302)
- dapagliflozin inhibits the reaction [Dietary Fats results in increased reactive oxygen species biosynthetic process], in Brain, Mitochondria (PMID 28807765)
- [Vildagliptin co-treated with dapagliflozin] inhibits the reaction [Dietary Fats results in increased reactive oxygen species biosynthetic process], in Brain, Mitochondria (PMID 28807765)
- dapagliflozin inhibits the reaction [Dietary Fats affects regulation of mitochondrial membrane potential], in Brain, Mitochondria (PMID 28807765)
- [Vildagliptin co-treated with dapagliflozin] inhibits the reaction [Dietary Fats affects regulation of mitochondrial membrane potential], in Brain, Mitochondria (PMID 28807765)
- dapagliflozin inhibits the reaction [Arsenic Trioxide results in decreased superoxide dismutase activity], in Liver (PMID 38070468)
- dapagliflozin inhibits the reaction [Doxorubicin results in decreased superoxide dismutase activity], in Heart (PMID 38997059)
- [dapagliflozin co-treated with Atorvastatin] inhibits the reaction [[[Dietary Fats co-treated with Fructose] affects triglyceride metabolic process] which results in increased abundance of Triglycerides], in Plasma (PMID 34939712)
- [dapagliflozin co-treated with Atorvastatin] inhibits the reaction [[[Fructose co-treated with Dietary Fats] affects triglyceride metabolic process] which results in increased abundance of Triglycerides], in Plasma (PMID 32259528)
- [dapagliflozin co-treated with Atorvastatin] inhibits the reaction [[[Fructose co-treated with Dietary Fats] affects triglyceride metabolic process] which results in increased abundance of Triglycerides], in Liver (PMID 32259528)
- dapagliflozin inhibits the reaction [[[Dietary Fats co-treated with Fructose] affects triglyceride metabolic process] which results in increased abundance of Triglycerides], in Plasma (PMID 34939712)
- dapagliflozin inhibits the reaction [[[Fructose co-treated with Dietary Fats] affects triglyceride metabolic process] which results in increased abundance of Triglycerides], in Kidney (PMID 32259528)
- dapagliflozin inhibits the reaction [[Colistin affects urea metabolic process] which results in increased abundance of Urea], in Blood (PMID 33882723)
- dapagliflozin inhibits the reaction [[[Dietary Fats co-treated with Streptozocin] affects urea metabolic process] which results in increased abundance of Urea], in Serum (PMID 34391751)
- [taxifolin co-treated with dapagliflozin] inhibits the reaction [[Colistin affects urea metabolic process] which results in increased abundance of Urea], in Blood (PMID 33882723)
